# Chondroitin 2,6-sulfate
KEGG compound C22505
Also called: Chondroitin sulfate D

Properties:
- Formula: (C14H21NO17S2)n

Cross-references:
- CAS: 50814-15-8
- PubChem: 497619864
